MNXR144160: RXNQT-4301.c

Reaction: CO2 + H(+) + AMP + 4-methyl-5-(2-phosphooxyethyl)-thiazole = ADP-5-ethyl-4-methylthiazole-2-carboxylate + H2O
Mass and charge balanced.
Compounds:
- CO2 (MNXM13; chebi:16526), CO2, charge 0, SMILES O=C=O
- H(+) (MNXM1; mnx:PROTON), H, charge 1, SMILES [H+]
- AMP (MNXM728294; chebi:456215), C10H12N5O7P, charge -2, SMILES NC1=NC=NC2=C1N=CN2[C@@H]1O[C@H](COP(=O)([O-])[O-])[C@@H](O)[C@H]1O
- 4-methyl-5-(2-phosphooxyethyl)-thiazole (MNXM960; chebi:58296), C6H8NO4PS, charge -2, SMILES CC1=C(CCOP(=O)([O-])[O-])SC=N1
- ADP-5-ethyl-4-methylthiazole-2-carboxylate (MNXM722955; chebi:139151), C17H19N6O12P2S, charge -3, SMILES CC1=C(CCOP(=O)([O-])OP(=O)([O-])OC[C@H]2O[C@@H](N3C=NC4=C3N=CN=C4N)[C@H](O)[C@@H]2O)SC(C(=O)[O-])=N1
- H2O (WATER; mnx:WATER), H2O, charge 0, SMILES [H]O[H]

The same reaction in each source database:
- MetaCyc RXNQT-4301: ADP-5-ethyl-4-methylthiazole-2-carboxylate + H2O => AMP + 4-methyl-5-(2-phosphooxyethyl)thiazole + CO2 + H+
- ModelSEED rxn27030 (RXNQT-4301.c): H2O + 2-carboxylate-4-methyl-5-beta-(ethyl adenosine 5-diphosphate) thiazole = CO2 + AMP + H+ + 4-Methyl-5--2-phosphoethyl-thiazole
